Organism: Homo sapiens

Regulation collected from pathway and interaction resources:
- ATM (Serine-protein kinase ATM) acts on [this gene product] [SPIKE; PMID 17525332]
- E2F4 (Transcription factor E2F4) regulates transcription of [this gene product] [HTRIdb; PMID 17531812]
- hsa-miR-27a targets the mRNA of [this gene product] [miR2Disease, miRTarBase, ncRDeathDB; PMID 18006846, 23752185, 22407812, 23194063]
- hsa-miR-27a* targets the mRNA of [this gene product] [ncRDeathDB; PMID 22407812, 23194063]
- hsa-miR-17-5p targets the mRNA of [this gene product] [ncRDeathDB; PMID 23194063]
- hsa-miR-20;hsa-miR-20a targets the mRNA of [this gene product] [ncRDeathDB; PMID 23194063]
- hsa-miR-20a-3p targets the mRNA of [this gene product] [ncRDeathDB; PMID 23194063]
- Binding partners, no direction known: PHF1 [HINT, HuRI; PMID 33961781]

Intercellular roles and location: intracellular

Target: ZBTB10
Identifier: Q96DT7
Protein name: Zinc finger and BTB domain-containing protein 10